Pathway: L-valine biosynthesis
Organism: Pyrobaculum calidifontis (strain DSM 21063 / JCM 11548 / VA1)

Class: Amino-acid biosynthesis

Sub-pathway: L-valine from pyruvate
Step 2 of 4: Ketol-acid reductoisomerase (NADP(+)), gene ilvC (Pcal_1755), UniProt A3MX05, EC 1.1.1.86
  (2R)-2,3-dihydroxy-3-methylbutanoate + NADP(+) = (2S)-2-acetolactate + NADPH + H(+) [RHEA:22068]
  (2R,3R)-2,3-dihydroxy-3-methylpentanoate + NADP(+) = (S)-2-ethyl-2-hydroxy-3-oxobutanoate + NADPH + H(+) [RHEA:13493]
  Cofactors: Mg(2+)
  Evidence for the pathway: by sequence model
Step 3 of 4: Dihydroxy-acid dehydratase, gene ilvD (Pcal_0900), UniProt A3MUK8, EC 4.2.1.9
  (2R)-2,3-dihydroxy-3-methylbutanoate => 3-methyl-2-oxobutanoate + H2O [RHEA:24809]
  (2R,3R)-2,3-dihydroxy-3-methylpentanoate => (S)-3-methyl-2-oxopentanoate + H2O [RHEA:27694]
  Cofactors: [2Fe-2S] cluster, Mg(2+)
  Function: Functions in the biosynthesis of branched-chain amino acids. Catalyzes the dehydration of (2R,3R)-2,3-dihydroxy-3-methylpentanoate (2,3-dihydroxy-3-methylvalerate) into 2-oxo-3-methylpentanoate (2-oxo-3-methylvalerate) and of (2R)-2,3-dihydroxy-3-methylbutanoate (2,3-dihydroxyisovalerate) into 2-oxo-3-methylbutanoate (2-oxoisovalerate), the penultimate precursor to L-isoleucine and L-valine, respectively.
  Evidence for the pathway: by sequence model
